NtrC regulon
Acinetobacter baumannii AB0057, RegPrecise 3

Biological process: Nitrogen assimilation
Effector: Phosphorylated NtrB, signal histidine kinase
Regulator family: Fis
Regulator locus tag: AB57_2324
Regulog: NtrC - Moraxellaceae
Regulator type: Transcription factor
Regulation mode: activator (repressor)
Size: 6 genes in 4 operons
Method: comparative genomics reconstruction; positions are relative to the first gene's start codon

Regulated operons:
- ntrB-ntrC. Site: TGCACCAAGTTGGATCA at -219 (score 4.8). Genes: ntrB (AB57_2323): Nitrogen regulation protein ntrB (EC 2.7.3.-); ntrC (AB57_2324): Nitrogen regulation protein NR(I).
- gltB-gltD. Site: TGCTCTAAAATAGTGCA at -446 (score 5). Genes: gltB (AB57_3640): Glutamate synthase, large chain (EC 1.4.1.13); gltD (AB57_3639): Glutamate synthase, small chain (EC 1.4.1.13).
- glnA. Sites: TGCACCAAATTAGGGCA at -240 (score 5); TGTGTGAATATGGTGCA at -188 (score 3.9). Genes: glnA (AB57_2783): Glutamine synthetase type I (EC 6.3.1.2).
- gdhA. Sites: TGCACAATAATAGATCA at -174 (score 4.8); TGCTGCTAAATGATGCA at -24 (score 4.5); TGCACCAATTTAATTCA at 6 (score 5.1). Genes: gdhA (AB57_1107): NADP-specific glutamate dehydrogenase (EC 1.4.1.4).
